Threonine and Lysine Metabolism in Escherichia coli str. K-12 substr. W3110
Subsystem of iY75_1357, a genome-scale metabolic model of Escherichia coli str. K-12 substr. W3110. It holds 19 reactions and 19 genes.

- L-Aspartate + ATP ⇌ 4-Phospho-L-aspartate + ADP in the cytosol. Aspartate kinase (EC 2.7.2.4), encoded by thrA or metL or Y7U_RS20905.
- L-Aspartate 4-semialdehyde + NADP+ + Phosphate ⇌ 4-Phospho-L-aspartate + H+ + NADPH in the cytosol. Aspartate-semialdehyde dehydrogenase (EC 1.2.1.11), encoded by Y7U_RS20035.
- L-Allo-threonine + NADP+ ⇌ L-2-Amino-3-oxobutanoate + H+ + NADPH in the cytosol. L-allo-threonine dehydrogenase (EC 1.1.1.381), encoded by Y7U_RS08085.
- L-2-Amino-3-oxobutanoate + H+ → Aminoacetone + CO2 in the cytosol. L-2-amino-3-oxobutanoate decarboxylation (spontaneous) (EC 1.1.1.381), spontaneous (no gene).
- Aminoacetone + H+ + NADH ⇌ 1-Aminopropan-2-ol + NAD+ in the cytosol. Aminopropanol dehydrogenase reversible (EC 2.3.1.37, 1.1.1.75), encoded by gldA.
- L-Homoserine + NADP+ ⇌ L-Aspartate 4-semialdehyde + H+ + NADPH in the cytosol. Homoserine dehydrogenase (NADPH) (EC 1.1.1.3), encoded by metL or thrA.
- L-Aspartate 4-semialdehyde + Pyruvate → 2,3-Dihydrodipicolinate + 2 H2O + H+ in the cytosol. Dihydrodipicolinate synthase, encoded by Y7U_RS12925.
- 2,3-Dihydrodipicolinate + H+ + NADPH → NADP+ + 2,3,4,5-Tetrahydrodipicolinate in the cytosol. Dihydrodipicolinate reductase (NADPH) (EC 1.3.1.26), encoded by Y7U_RS00150.
- H2O + Succinyl-CoA + 2,3,4,5-Tetrahydrodipicolinate → CoA + N-Succinyl-2-L-amino-6-oxoheptanedioate in the cytosol. Tetrahydrodipicolinate succinylase (EC 2.3.1.117), encoded by dapD.
- 2-Oxoglutarate + N-Succinyl-LL-2,6-diaminoheptanedioate ⇌ L-Glutamate + N-Succinyl-2-L-amino-6-oxoheptanedioate in the cytosol. Succinyldiaminopimelate transaminase (EC 2.6.1.17), encoded by argD.
- ATP + L-Homoserine → ADP + H+ + O-Phospho-L-homoserine in the cytosol. Homoserine kinase (EC 2.7.1.39), encoded by Y7U_RS00015.
- H2O + O-Phospho-L-homoserine → Phosphate + L-Threonine in the cytosol. Threonine synthase (EC 4.2.3.1), encoded by Y7U_RS00020.
- L-Threonine → Acetaldehyde + Glycine in the cytosol. Threonine aldolase (EC 4.1.2.5, 4.1.2.48), encoded by Y7U_RS13295 or Y7U_RS04520.
- H2O + L-Threonine O-3-phosphate → Phosphate + L-Threonine in the periplasm. Phospho-L-threonine phosphatase (periplasmic) (EC 3.1.3), encoded by aphA.
- H2O + N-Succinyl-LL-2,6-diaminoheptanedioate → LL-2,6-Diaminoheptanedioate + Succinate in the cytosol. Succinyl-diaminopimelate desuccinylase (EC 3.5.1.18), encoded by Y7U_RS12885.
- LL-2,6-Diaminoheptanedioate ⇌ Meso-2,6-Diaminoheptanedioate in the cytosol. Diaminopimelate epimerase (EC 5.1.1.7), encoded by dapF.
- Meso-2,6-Diaminoheptanedioate + H+ → CO2 + L-Lysine in the cytosol. Diaminopimelate decarboxylase (EC 4.1.1.20), encoded by Y7U_RS14750.
- H+ + L-Lysine → 1,5-Diaminopentane + CO2 in the cytosol. Lysine decarboxylase (EC 4.1.1.18), encoded by Y7U_RS00940.
- L-Allo-threonine → Acetaldehyde + Glycine in the cytosol. L-allo-Threonine Aldolase, encoded by Y7U_RS13295 or Y7U_RS04520.

Genes: gldA, Y7U_RS20035, thrA, metL, Y7U_RS20905, Y7U_RS08085, Y7U_RS00150, Y7U_RS12925, Y7U_RS14750, dapF, Y7U_RS00015, Y7U_RS00940, aphA, argD, Y7U_RS12885, Y7U_RS00020, Y7U_RS13295, Y7U_RS04520, dapD